Pathway figure: Synthesis of Biobased and Hybrid Polyurethane Xerogels from Bacterial Polyester for Potential Biomedical Applications
Paper: Synthesis of Biobased and Hybrid Polyurethane Xerogels from Bacterial Polyester for Potential Biomedical Applications. Sophie Wendels, et al. Polymers (Basel). 2021 Dec;13(23):4256. PMC8659847, SF2

Caption: Synthetic pathway for the synthesis of the SPUs.
